RHEA:49216: 3-deoxy-D-glycero-D-galacto-nonulopyranosonate 9-phosphatase

Enzyme classification: EC 3.1.3.103, 3-deoxy-D-glycero-D-galacto-nonulopyranosonate 9-phosphatase
Equation: 3-deoxy-D-glycero-beta-D-galacto-non-2-ulopyranosonate 9-phosphate + H2O = 3-deoxy-D-glycero-beta-D-galacto-non-2-ulopyranosonate + phosphate
Participants:
- 3-deoxy-D-glycero-beta-D-galacto-non-2-ulopyranosonate 9-phosphate [3-deoxy-D-glycero-β-D-galacto-nonulosonate 9-phosphate(3−)]: CHEBI:90987; formula C9H14O12P, charge -3; SMILES O=C([O-])[C@]1(O)C[C@H](O)[C@@H](O)[C@H]([C@H](O)[C@H](O)COP(=O)([O-])[O-])O1
- H2O [water]: CHEBI:15377; formula H2O, charge 0; SMILES O
- 3-deoxy-D-glycero-beta-D-galacto-non-2-ulopyranosonate [3-deoxy-D-glycero-β-D-galacto-nonulosonate]: CHEBI:90988; formula C9H15O9, charge -1; SMILES O=C([O-])[C@]1(O)C[C@H](O)[C@@H](O)[C@H]([C@H](O)[C@H](O)CO)O1
- phosphate [hydrogenphosphate]: CHEBI:43474; formula HO4P, charge -2; SMILES O=P([O-])([O-])O
Reaction SMILES (left to right): [H][C@@]1([C@H](O)[C@H](O)COP(=O)([O-])[O-])O[C@](O)(C(=O)[O-])C[C@H](O)[C@H]1O.[H]O[H]>>[H][C@@]1([C@H](O)[C@H](O)CO)O[C@](O)(C(=O)[O-])C[C@H](O)[C@H]1O.O=P([O-])([O-])O
Status: approved, chemically balanced.
Cross-references: MetaCyc RXN-9992; KEGG R11440

Enzymes curated in Swiss-Prot (1 proteins, 1 organisms):
- Bacteroides thetaiotaomicron (strain ATCC 29148 / DSM 2079 / JCM 5827 / CCUG 10774 / NCTC 10582 / VPI-5482 / E50): BT_1713, 2-keto-3-deoxy-D-glycero-D-galacto-9-phosphonononic acid phosphatase (Q8A712; experimental; PMID:18804026, PMID:18986982, PMID:23848398)

Literature: PMID:23848398, PMID:18986982, PMID:18804026
